Organism: Staphylococcus aureus (strain USA300)

Sub-pathway: CO(2) and NH(3) from urea (urease route)
Step 1 of 1: Urease subunit gamma, gene ureA (SAUSA300_2238), UniProt Q2FEK5, EC 3.5.1.5
  urea + 2 H2O + H(+) = hydrogencarbonate + 2 NH4(+) [RHEA:20557]
  Location: Cytoplasm
  Evidence for the pathway: by sequence model
Step 1 of 1: Urease subunit beta, gene ureB (SAUSA300_2239), UniProt Q2FEK4, EC 3.5.1.5
  urea + 2 H2O + H(+) = hydrogencarbonate + 2 NH4(+) [RHEA:20557]
  Location: Cytoplasm
  Evidence for the pathway: by sequence model
Step 1 of 1: Urease subunit alpha, gene ureC (SAUSA300_2240), UniProt Q2FEK3, EC 3.5.1.5
  urea + 2 H2O + H(+) = hydrogencarbonate + 2 NH4(+) [RHEA:20557]
  Cofactors: Ni cation
  Location: Cytoplasm
  Evidence for the pathway: by sequence model

Pathway: urea degradation (nitrogen metabolism) in Staphylococcus aureus (strain USA300).
